15-keto-13,14-dihydroprostaglandin E2
Homo sapiens, Comparative Toxicogenomics Database, MeSH C025087

Interactions in context:
- PTGR1 protein results in increased abundance of 15-keto-13,14-dihydroprostaglandin E2 (PMID 25619643)
- [PTGR1 protein results in increased metabolism of 15-ketoprostaglandin E2] which results in increased abundance of 15-keto-13,14-dihydroprostaglandin E2 (PMID 25619643)
